# ADRB3-ARRDC3 complex

Organism: Homo sapiens
Source: CORUM
Cell line: 293 cells
Purification: coimmunoprecipitation
Reference: PMID 21982743

Mice with decreased ARRDC3 levels were protected from obesity due to increased energy expenditure through increased activity levels and increased thermogenesis of both brown and white adipose tissues. ARRDC3 interacted directly with beta-adrenergic receptors, and loss of ARRDC3 increased the response to beta-adrenergic stimulation in isolated adipose tissue. The results demonstrate that ARRDC3 is a gender-sensitive regulator of obesity and energy expenditure (PMID: 21982743).

Subunits (2):
- ADRB3 (adrenoceptor beta 3): Beta-3 adrenergic receptor
- ARRDC3 (arrestin domain containing 3): Arrestin domain-containing protein 3

Functions: G protein-coupled receptor signaling pathway; adrenergic receptor signaling pathway; energy homeostasis; adaptive thermogenesis
